ESM1: pathway-derived functional interactions
Reactome functional interaction network. Organism: Homo sapiens.

- ESM1 is acted on by [expression control] GATA2, JUN.